myrrh resin
Homo sapiens, Comparative Toxicogenomics Database, MeSH C587573

Interactions in context:
- [Frankincense co-treated with myrrh resin] results in decreased phosphorylation of EGFR protein (PMID 35317323)
- [Frankincense co-treated with myrrh resin] results in decreased expression of and results in decreased secretion of HIF1A protein (PMID 35317323)
- [Frankincense co-treated with myrrh resin] results in decreased expression of HIF1A mRNA (PMID 35317323)
- [Frankincense co-treated with myrrh resin] results in decreased phosphorylation of MAPK1 protein (PMID 35317323)
- [Frankincense co-treated with myrrh resin] results in decreased phosphorylation of MAPK3 protein (PMID 35317323)
- [Frankincense co-treated with myrrh resin] results in decreased phosphorylation of MAPK8 protein (PMID 35317323)
- [Frankincense co-treated with myrrh resin] results in decreased expression of MMP9 mRNA (PMID 35317323)
- [Frankincense co-treated with myrrh resin] results in decreased expression of MMP9 protein (PMID 35317323)
- [Frankincense co-treated with myrrh resin] results in decreased expression of PECAM1 protein (PMID 35317323)
- [Frankincense co-treated with myrrh resin] results in decreased expression of and results in decreased secretion of TNF protein (PMID 35317323)
- [Frankincense co-treated with myrrh resin] results in decreased expression of TNF mRNA (PMID 35317323)
- [Frankincense co-treated with myrrh resin] results in decreased expression of VEGFA mRNA (PMID 35317323)
- [Frankincense co-treated with myrrh resin] results in decreased expression of VEGFA protein (PMID 35317323)

Effects on cell and tissue processes:
- [Frankincense co-treated with myrrh resin] results in decreased angiogenesis, in Liver, Cell Line, Tumor (PMID 35317323)
